Regulon: YlbO regulon
Species: Bacillus subtilis 168
Database: DBTBS 4.1
Description: 52% similar to RsfA; regulates the expression of some coat proteins during sporulation.
Positions: relative to the transcription start

Activated targets (4):
Operon cgeAB
  - cgeA, spore outermost layer component: SigK promoter, Kuwana R, et al. (2005): SDS NB DB
- cotG, spore morphogenetic protein: SigK promoter, Kuwana R, et al. (2005): SDS NB DB
Operon cotYZ
  - cotY, outer spore coat protein (crust layer, insoluble fraction): SigK promoter, Kuwana R, et al. (2005): SDS NB DB
  - cotZ, spore coat protein (insoluble fraction, crust layer)

Repressed targets (4):
- spoIIM, autolysin component for dissolution of the septal cell wall (stage II sporulation): SigE promoter, Eichenberger P, et al. (2004): AR DB RG
Operon spoIIP-yqxA
  - spoIIP, spore autolysin (stage II sporulation): SigE promoter, Eichenberger P, et al. (2004): AR DB RG
  - yqxA, hypothetical protein
Operon yqhV-spoIIIAABCDEFGH
  - yqhV, hypothetical protein: SigE promoter, Eichenberger P, et al. (2004): AR DB RG
